1-5-Galactofuran (cpd21758) in ModelSEED biochemistry

formula C88H145NO36P2, charge -2, mass 1855.0; SMILES CC(=O)N[C@H]1[C@H](OP(=O)([O-])OP(=O)([O-])OC/C=C(/C)CC/C=C(/C)CC/C=C(/C)CC/C=C(/C)CC/C=C(/C)CC/C=C(/C)CC/C=C(/C)CC/C=C(/C)CC/C=C(\C)CCC=C(C)C)O[C@H](CO)[C@@H](O[C@@H]2O[C@@H](C)[C@H](O[C@@H]3OC([C@@H](CO)O[C@@H]4OC([C@H](O)CO[C@@H]5OC([C@@H](CO)O[C@@H]6OC([C@H](O)CO)[C@H](O)[C@H]6O)[C@H](O)[C@H]5O)[C@H](O)[C@H]4O)[C@H](O)[C@H]3O)[C@@H](O)[C@H]2O)[C@@H]1O; InChIKey MUGCJJOLCONNDA-ARECYHNHSA-L

Synonyms: a beta-D-Galf-(1->5)-beta-(D-Galf)n-Rha-GlcNAc-P-P-C50; a galactofuran ending with a galactofuranosyl (1->5) linkage

MetaCyc 1-5-Galactofuran

Formed in:
- UDP + 1-6-Galactofuran => UDP-D-galacto-1,4-furanose + 1-5-Galactofuran (rxn21376, EC 2.4.1.-)
- UDP-D-galacto-1,4-furanose + 1-6-Galactofuran <=> UDP + H+ + 1-5-Galactofuran (rxn21392, EC 2.4.1.-)